Schematic model of the signaling networks involving H2 and NO during adventitious root development in cucumber
Nitric oxide is involved in hydrogen gas-induced cell cycle activation during adventitious root formation in cucumber. Yongchao Zhu, et al. BMC Plant Biol. 2016;16:146. PMC4924243, F7

Schematic model of the signaling networks involving H2 and NO during adventitious root development in cucumber. The H2 triggers a transient NO accumulation. In turn, NO induces the division of cell and the expression of cell cycle-related gens, CycA/B and CDKA/B. The above pathway might be mediated by the expression of CsDNAJ-1 and CDPK1/5 genes. T bars, inhibition
